MNXR202690: reaction in the MetaNetX namespace

Reaction: (9Z)-octadecenoyl-CoA + 1-octanoylglycerol = 1-octanoyl-3-(9Z-octadecenoyl)-glycerol + CoA
Mass and charge balanced.
Compounds:
- (9Z)-octadecenoyl-CoA (MNXM1364155; chebi:57387), C39H64N7O17P3S, charge -4, SMILES CCCCCCCC/C=C\CCCCCCCC(=O)SCCNC(=O)CCNC(=O)[C@H](O)C(C)(C)COP(=O)([O-])OP(=O)([O-])OC[C@H]1O[C@@H](N2C=NC3=C2N=CN=C3N)[C@H](O)[C@@H]1OP(=O)([O-])[O-]
- 1-octanoylglycerol (MNXM146858; chebi:85241), C11H22O4, charge 0, SMILES CCCCCCCC(=O)OCC(O)CO
- 1-octanoyl-3-(9Z-octadecenoyl)-glycerol (MNXM1379868; chebi:197405), C29H54O5, charge 0, SMILES CCCCCCCC/C=C\CCCCCCCC(=O)OCC(O)COC(=O)CCCCCCC
- CoA (MNXM727276; chebi:57287), C21H32N7O16P3S, charge -4, SMILES CC(C)(COP(=O)([O-])OP(=O)([O-])OC[C@H]1O[C@@H](N2C=NC3=C2N=CN=C3N)[C@H](O)[C@@H]1OP(=O)([O-])[O-])[C@@H](O)C(=O)NCCC(=O)NCCS

The same reaction in each source database:
- Rhea 77579: 1-octanoylglycerol + (9Z)-octadecenoyl-CoA = 1-octanoyl-3-(9Z-octadecenoyl)-glycerol + CoA
